MIR1470 (Homo sapiens): relations recorded in Comparative Toxicogenomics Database

MIR1470 is affected by benzo[a]pyrene [PMID 27901495].